tetrathionate hydrolase
KEGG ortholog K27925
Symbol: tetH
EC: 3.12.1.2

## Reactions catalysed
* Tetrathionate + H2O <=> Thiosulfate + Sulfur + Sulfate + H+ (R13400)

## Pathways
* Sulfur metabolism (map00920)
* Metabolic pathways (map01100)
* Microbial metabolism in diverse environments (map01120)
* Sulfur cycle (map01320)

## Modules
* Sulfur oxidation, tetrathionate intermediate (S4I) pathway, thiosulfate => sulfur + sulfate + thiosulfate (M00984)
